Organism: Pseudomonas aeruginosa PAO1
Source: Abasy Atlas

Targets (40):
- PA3835, hypothetical protein: strong evidence
- PA0165, hypothetical protein: strong evidence
- rcpC (PA4305), RcpC protein: strong evidence
- PA4139, hypothetical protein: strong evidence
- pstC (PA5368), phosphate ABC transporter membrane protein: strong evidence
- PA3520, hypothetical protein: strong evidence
- PA0691, hypothetical protein: strong evidence
- PA4202, hypothetical protein: strong evidence
- rplC (PA4263), 50S ribosomal protein L3: strong evidence
- phzD1 (PA4213), phenazine biosynthesis protein PhzD: strong evidence
- wbpH (PA3149), glycosyltransferase WbpH: strong evidence
- phzF2 (PA4215), phenazine biosynthesis protein: strong evidence
- phzB1 (PA4211), phenazine biosynthesis protein: strong evidence
- wbpG (PA3150), LPS biosynthesis protein WbpG: strong evidence
- PA0959, hypothetical protein: strong evidence
- opgG (PA5078), glucan biosynthesis protein G: strong evidence
- PA2793, hypothetical protein: strong evidence
- cupB3 (PA4084), usher CupB3: strong evidence
- ctpL (PA4844), chemotaxis transducer: strong evidence
- PA3044, two-component sensor: strong evidence
- PA3045, two-component response regulator: strong evidence
- phnC2 (PA3384), phosphonate ABC transporter ATP-binding protein: strong evidence
- phzA1 (PA4210), phenazine biosynthesis protein: strong evidence
- PA4080, response regulator: strong evidence
- rhlR (PA3477), transcriptional regulator RhlR: strong evidence
- PA3519, hypothetical protein: strong evidence
- amrZ (PA3385), alginate and motility regulator Z: strong evidence
- oprP (PA3279), phosphate-specific outer membrane porin OprP: strong evidence
- algD (PA3540), GDP-mannose 6-dehydrogenase AlgD: strong evidence
- qscR (PA1898), quorum-sensing control repressor: strong evidence
- PA3327, non-ribosomal peptide synthetase: strong evidence
- phzG1 (PA4216), pyridoxamine 5'-phosphate oxidase: strong evidence
- PA3190, sugar ABC transporter substrate-binding protein: strong evidence
- PA2667, hypothetical protein: strong evidence
- phzC1 (PA4212), phenazine biosynthesis protein PhzC: strong evidence
- phzE1 (PA4214), phenazine biosynthesis protein PhzE: strong evidence
- PA2459, hypothetical protein: strong evidence
- vreI (PA0675), ECF sigma factor VreI: strong evidence
- PA4087, hypothetical protein: strong evidence
- arnB (PA3552), UDP-4-amino-4-deoxy-L-arabinose--oxoglutarate aminotransferase: strong evidence

Regulon: phoB regulon
Regulator gene: PA5360, two-component response regulator PhoB
